Organism: Dictyostelium discoideum (Social amoeba)

Member: Probable gluconokinase, gene DDB_G0284557, UniProt Q54PI5, EC 2.7.1.12
  D-gluconate + ATP = 6-phospho-D-gluconate + ADP + H(+) [RHEA:19433]

Pathway: D-gluconate degradation (carbohydrate acid metabolism) in Dictyostelium discoideum (Social amoeba).
